MNXR181362: alcohol dehydrogenase [NAD(P)+]

Reaction: NADH (MNXM10) + decanal (MNXM7260) = (-)-borneol (MNXM1371485) + NAD(+) (MNXM8)
Not balanced or not checked.
Compounds:
- NADH (MNXM10; chebi:57945), C21H27N7O14P2, charge -2, SMILES NC(=O)C1=CN([C@@H]2O[C@H](COP(=O)([O-])OP(=O)([O-])OC[C@H]3O[C@@H](N4C=NC5=C4N=CN=C5N)[C@H](O)[C@@H]3O)[C@@H](O)[C@H]2O)C=CC1
- decanal (MNXM7260; chebi:31457), C10H20O, charge 0, SMILES CCCCCCCCCC=O
- (-)-borneol (MNXM1371485; metacycM:CPD-1908), C10H18O, charge 0, SMILES CC1(C)[C@H]2CC[C@]1(C)C(O)C2
- NAD(+) (MNXM8; chebi:57540), C21H26N7O14P2, charge -1, SMILES NC(=O)C1=CC=C[N+]([C@@H]2O[C@H](COP(=O)([O-])OP(=O)([O-])OC[C@H]3O[C@@H](N4C=NC5=C4N=CN=C5N)[C@H](O)[C@@H]3O)[C@@H](O)[C@H]2O)=C1
EC numbers: 1.1.1.71 (alcohol dehydrogenase [NAD(P)(+)])

The same reaction in each source database:
- ModelSEED rxn36027 (alcohol dehydrogenase [NAD(P)+]; ALCOHOL-DEHYDROGENASE-NADP+-RXN.c.metaexp.CPD-1908_CPD-8490_NAD_NADH; alcohol dehydrogenase [NAD(P)]; alcohol:NAD(P)+ oxidoreductase; aldehyde reductase (NADPH/NADH); retinal reductase): NAD + 3 H+ + (-)-Borneol = NADH + Decanal
